D-Glc-(1->4)-6-O-acetyl-beta-D-Glc-(1->4)-beta-D-Glc-(1->3)-alpha-D-Gal-PP-Und (cpd47445) in ModelSEED biochemistry

formula C81H132O28P2, charge -2, mass 1615.864; SMILES C/C=C(/C)CC/C=C(/C)CC/C=C(/C)CC/C=C(/C)CC/C=C(/C)CC/C=C(/C)CC/C=C(/C)CC/C=C(/C)CC/C=C(\C)CC/C=C(\C)CC/C=C(\C)COP(=O)([O-])OP(=O)([O-])O[C@H]1O[C@H](CO)[C@H](O)[C@H](O[C@@H]2O[C@H](CO)[C@@H](O[C@@H]3O[C@H](COC(C)=O)[C@@H](O[C@@H]4O[C@H](CO)[C@@H](O)[C@H](O)[C@H]4O)[C@H](O)[C@H]3O)[C@H](O)[C@H]2O)[C@H]1O; InChIKey CHSAUWKSMJDMND-OGNASGJPSA-L

Synonyms: beta-D-glucosyl-(1->4)-6-O-acetyl-beta-D-glucosyl-(1->4)-beta-D-glucosyl-(1->3)-alpha-D-galactosyl-diphosphoundecaprenol; glucosyl-acetylglucosyl-glucosyl-galactosyl-diphosphoundecaprenol

MetaCyc CPD-23226

Formed in:
- UDP-glucose + 6-O-acetyl-beta-D-Glc-(1->4)-beta-D-Glc-(1->3)-alpha-D-Gal-PP-Und <=> UDP + H+ + D-Glc-(1->4)-6-O-acetyl-beta-D-Glc-(1->4)-beta-D-Glc-(1->3)-alpha-D-Gal-PP-Und (rxn60396)
Consumed in:
- UDP-glucose + D-Glc-(1->4)-6-O-acetyl-beta-D-Glc-(1->4)-beta-D-Glc-(1->3)-alpha-D-Gal-PP-Und <=> UDP + H+ + beta-D-Glc-(1->6)-beta-D-Glc-(1->4)-6-O-acetyl-beta-D-Glc-(1->4)-beta-D-Glc-(1->3)-alpha-D-Gal-diphosphoundecaprenol (rxn57692)